Organism: Shewanella sp. (strain ANA-3)

Sub-pathway: protein N(6)-(lipoyl)lysine from octanoyl-[acyl-carrier-protein]
Step 1 of 2: Octanoyltransferase, gene lipB (Shewana3_0989), UniProt A0KTV5, EC 2.3.1.181
  octanoyl-[ACP] + L-lysyl-[protein] = N(6)-octanoyl-L-lysyl-[protein] + holo-[ACP] + H(+) [RHEA:17665]
  Location: Cytoplasm
  Evidence for the pathway: by sequence model
Step 2 of 2: Lipoyl synthase, gene lipA (Shewana3_0988), UniProt A0KTV4, EC 2.8.1.8
  [[Fe-S] cluster scaffold protein carrying a second [4Fe-4S](2+) cluster] + N(6)-octanoyl-L-lysyl-[protein] + 2 oxidized [2Fe-2S]-[ferredoxin] + 2 S-adenosyl-L-methionine + 4 H(+) = [[Fe-S] cluster scaffold protein] + N(6)-[(R)-dihydrolipoyl]-L-lysyl-[protein] + 4 Fe(3+) + 2 hydrogen sulfide + 2 5'-deoxyadenosine + 2 L-methionine + 2 reduced [2Fe-2S]-[ferredoxin] [RHEA:16585]
  Cofactors: [4Fe-4S] cluster
  Location: Cytoplasm
  Function: Catalyzes the radical-mediated insertion of two sulfur atoms into the C-6 and C-8 positions of the octanoyl moiety bound to the lipoyl domains of lipoate-dependent enzymes, thereby converting the octanoylated domains into lipoylated derivatives.
  Evidence for the pathway: by sequence model

Pathway: protein lipoylation via endogenous pathway (protein modification) in Shewanella sp. (strain ANA-3).
